Pathway figure: Schematic diagram of terpenoid biosynthetic pathway through mevalonate (MVA) as well as methyl-erythritol-phosphate (MEP) pathway
Paper: HMG-CoA reductase from Camphor Tulsi (Ocimum kilimandscharicum) regulated MVA dependent biosynthesis of diverse terpenoids in homologous and heterologous plant systems. Shilpi Bansal, et al. Sci Rep. 2018;8:3547. PMC5824918, F1
